20-alpha-Dihydroprogesterone
Oryctolagus cuniculus, Comparative Toxicogenomics Database, MeSH D004092

Interactions in context:
- AKR1C18 protein results in increased chemical synthesis of 20-alpha-Dihydroprogesterone (PMID 8446108)
